Automatic matches of the figure's words to Homo sapiens gene names (unchecked): TNF, HDAC5, IL6
Automatic matches of the figure's words to Mus musculus gene names (unchecked): ac, Tnf, Hdac5, Il6

Caption: The working model. In the resting state, Lys136-acetylated PP2Ac means abundant phosphatase activity to promote the dephosphorylation of IKKβ and p65, indicating the closure of NF-κB pathway. The LPS or TNFα treatment could enhance the HDAC5 deacetylase activity to reduce the acetylation of PP2A, leading to decreased phosphatase activity. Phosphorylated p65 was translocated from the cytoplasm to the nucleus to activate the expression of target genes.
Paper: Histone deacetylase 5 deacetylates the phosphatase PP2A for positively regulating NF-κB signaling. Chonghui Xu, et al. J Biol Chem. 2021 Dec;297(6):101380. PMC8634046, F7
Pathway figure: Histone deacetylase 5 deacetylates the phosphatase PP2A for positively regulating NFKB signaling
